MNXR175159: xenobiotic-transporting ATPase

Reaction: H(+) (MNXM1) [side 1] + ADP (MNXM40333) [side 1] + cephamycin C (MNXM8386) [side 2] + phosphate (MNXM9) [side 1] = ATP (MNXM3) [side 1] + cephamycin C (MNXM8386) [side 1] + H2O (WATER) [side 1]
Mass and charge balanced. Transport between compartments.
EC numbers: 3.6.3.44 (Transferred entry: 7.6.2.2)

The same reaction in each source database:
- ModelSEED rxn18857 (xenobiotic-transporting ATPase; 3.6.3.44-RXN.ce.metaexp.CPD-9123_CPD-9123; ATP phosphohydrolase (steroid-exporting); ATP phosphohydrolase (xenobiotic-exporting); MDR protein; P-glycoprotein; PDR protein; multidrug-resistance protein; pleiotropic-drug-resistance protein; steroid-transporting ATPase): H2O [inside] + ATP [inside] + Cephamycin C [inside] = ADP [inside] + Phosphate [inside] + H+ [inside] + Cephamycin C [outside]
